Possible Homo sapiens genes, matched automatically to the figure's text: PRKAA1, CAMKK2, PRKAA2

Caption: Schematic representation of elevated CO2–induced signaling pathway leading to rapid down-regulation of Na,K-ATPase in the alveolar epithelial plasma membrane and impaired alveolar fluid clearance.
Paper: Hypercapnia: A Nonpermissive Environment for the Lung. István Vadász, et al. Am J Respir Cell Mol Biol. 2012 Apr;46(4):417-421. PMC3359943, F1
Pathway figure: Schematic representation of elevated CO2–induced signaling pathway leading to rapid down-regulation of Na,K-ATPase in the alveolar epithelial plasma membrane and impaired alveolar fluid clearance
